rolafagrel
Rattus norvegicus, Comparative Toxicogenomics Database, MeSH C066217

Rolafagrel results in decreased expression of mRNA:
- Tgfb1 (PMID 8877289)

Interactions in context:
- Fenoprofen inhibits the reaction [rolafagrel results in decreased expression of TGFB1 mRNA] (PMID 8877289)
